Small GTPases of the Ras superfamily regulate intestinal epithelial homeostasis and barrier function via common and unique mechanisms
Small GTPases of the Ras superfamily regulate intestinal epithelial homeostasis and barrier function via common and unique mechanisms. Alí Francisco Citalán-Madrid, et al. Tissue Barriers. 2013 Dec 1;1(5):e26938. PMC3942330, F6

Figure 6. Signaling pathways of members of the Ras subfamily regulating intestinal epithelial homeostasis. Cartoon depicting molecular mechanisms employed by Ras family members to control intestinal epithelial barrier integrity. Arrows indicate activation and lines with bars inhibition. Each color represents a separate pathway. Question marks indicate known outcomes by yet undefined mechanisms. For details see text.

Automatic matches of the figure's words to Homo sapiens gene names (unchecked): EPHB1, PLD1, KSR1, RAP2A, TNIK, RAF1, RAP2C, RHOA, CDH1
